TENT5C: pathway-derived functional interactions
Reactome functional interaction network. Organism: Homo sapiens.

TENT5C is acted on by [expression control] GATA1.